APC9 (SGD:S000004092)
Organism: Saccharomyces cerevisiae S288C
Type: Gene Ontology causal activity model

Annotated activities:
- APC9 acts in protein ubiquitination [mutant phenotype: PMID 12574115]
- APC9 acts in chromatin organization [genetic interaction: PMID 12399376]
Other statements:
- APC9 (contributes to ubiquitin protein ligase activity) [direct assay: PMID 12574115]
- APC9 (part of anaphase-promoting complex) [direct assay: PMID 9469814]